MNXR181684: aldehyde dehydrogenase [NAD(P)+]

Reaction: NADH + eicosanoate = levopimaradienal + NAD(+) + H2O
Not balanced or not checked.
Compounds:
- NADH (MNXM10; chebi:57945), C21H27N7O14P2, charge -2, SMILES NC(=O)C1=CN([C@@H]2O[C@H](COP(=O)([O-])OP(=O)([O-])OC[C@H]3O[C@@H](N4C=NC5=C4N=CN=C5N)[C@H](O)[C@@H]3O)[C@@H](O)[C@H]2O)C=CC1
- eicosanoate (MNXM2976; chebi:32360), C20H39O2, charge -1, SMILES CCCCCCCCCCCCCCCCCCCC(=O)[O-]
- levopimaradienal (MNXM734867; metacycM:CPD-8707), C20H30O, charge 0, SMILES CC(C)C1=CC[C@H]2C(=C1)CCC1[C@]2(C)CCC[C@@]1(C)C=O
- NAD(+) (MNXM8; chebi:57540), C21H26N7O14P2, charge -1, SMILES NC(=O)C1=CC=C[N+]([C@@H]2O[C@H](COP(=O)([O-])OP(=O)([O-])OC[C@H]3O[C@@H](N4C=NC5=C4N=CN=C5N)[C@H](O)[C@@H]3O)[C@@H](O)[C@H]2O)=C1
- H2O (WATER; mnx:WATER), H2O, charge 0, SMILES [H]O[H]
EC numbers: 1.2.1.5 (aldehyde dehydrogenase [NAD(P)(+)])

The same reaction in each source database:
- ModelSEED rxn36366 (aldehyde dehydrogenase [NAD(P)+]; ALDEHYDE-DEHYDROGENASE-NADORNOP+-RXN.c.metaexp.ARACHIDIC_ACID_CPD-8707_NAD_NADH; ALDH; aldehyde:NAD(P)+ oxidoreductase): H2O + NAD + 8 H+ + levopimaradienal = NADH + Arachidic acid
